5beta-Cholestane-3alpha,7alpha,12alpha,26-tetrol (cpd03229) in ModelSEED biochemistry

formula C27H48O4, charge 0, mass 436.0; SMILES C[C@@H](CO)CCC[C@@H](C)[C@H]1CC[C@H]2[C@@H]3[C@H](O)C[C@@H]4C[C@H](O)CC[C@]4(C)[C@H]3C[C@H](O)[C@]12C; InChIKey XJZGNVBLVFOSKJ-IUFSEJPUSA-N

Synonyms: (25R)-5beta-cholestane-3alpha,7alpha,12alpha,26-tetraol; (25R)-5beta-cholestane-3alpha,7alpha,12alpha,26-tetrol; (3alpha,5beta,7alpha,12alpha)-cholestane-3,7,12,26-tetrol; 3alpha,7alpha,12alpha,26-Tetrahydroxy-5beta-cholestane; 3alpha,7alpha,12alpha,26-tetrahydroxy-5beta-cholestane; 5beta-Cholestane-3alpha,7alpha,12alpha,26-tetraol; 5beta-cholestane 3alpha,7alpha,12alpha,27-tetrol; 5beta-cholestane-3alpha,7alpha,12alpha,26-tetraol

KEGG C05446; MetaCyc 5-BETA-CHOLESTANE-3-ALPHA7-TETRAOL; ChEBI 48939; BiGG dhocholoylcoa, xoltetrol

Formed in:
- NADPH + O2 + H+ + 3alpha,7alpha,12alpha-Trihydroxycoprostane => H2O + NADP + 5beta-Cholestane-3alpha,7alpha,12alpha,26-tetrol (rxn03284, EC 1.14.13.15)
- O2 + 2 H+ + 3alpha,7alpha,12alpha-Trihydroxycoprostane + 2 Reduced-adrenal-ferredoxins <=> H2O + 5beta-Cholestane-3alpha,7alpha,12alpha,26-tetrol + 2 Oxidized-adrenal-ferredoxins (rxn41767)
- O2 + 2 H+ + 3alpha,7alpha,12alpha-Trihydroxycoprostane + 2 Reduced adrenodoxin <=> H2O + 5beta-Cholestane-3alpha,7alpha,12alpha,26-tetrol + 2 Oxidized adrenodoxin (rxn48902)
Consumed in:
- NAD + 5beta-Cholestane-3alpha,7alpha,12alpha,26-tetrol <=> NADH + H+ + 3alpha,7alpha,12alpha-Trihydroxy-5beta-cholestan-26-al (rxn02506, EC 1.1.1.161)
- 5beta-Cholestane-3alpha,7alpha,12alpha,26-tetrol => 5beta-Cyprinolsulfate (rxn03285)
- 5beta-Cholestane-3alpha,7alpha,12alpha,26-tetrol => 2 H+ + 3alpha,7alpha,12alpha-Trihydroxy-5beta-cholestan-26-al (rxn15778, EC 1.14.13.15)
- O2 + 2 H+ + 5beta-Cholestane-3alpha,7alpha,12alpha,26-tetrol + 2 Reduced-adrenal-ferredoxins <=> 2 H2O + 3alpha,7alpha,12alpha-Trihydroxy-5beta-cholestan-26-al + 2 Oxidized-adrenal-ferredoxins (rxn41756)
- O2 + 2 H+ + 5beta-Cholestane-3alpha,7alpha,12alpha,26-tetrol + 2 Reduced adrenodoxin <=> 2 H2O + 3alpha,7alpha,12alpha-Trihydroxy-5beta-cholestan-26-al + 2 Oxidized adrenodoxin (rxn51129)